Regulator: NCOA1 (nuclear receptor coactivator 1)
Species: Homo sapiens
Database: CollecTRI2
Regulator class: DNA-binding transcription factor
Content: signed links from curated resources and from text mining of abstracts (ExTRI2); counts in brackets are statements of an increase or a decrease

Activated targets (109):
- CTSD (cathepsin D): ExTRI2 (2 up, 0 down); PMID 15917309
- NR0B1 (nuclear receptor subfamily 0 group B member 1): ExTRI2; PMID 8855229
- APOA5 (apolipoprotein A5): ExTRI2, SIGNOR (3 up, 0 down); PMID 16891307, 29263093
- AR (androgen receptor): ExTRI2, GEREDB (13 up, 1 down); PMID 15514032, 11673464, 12163482, 28396297, 27019329, 27239967, 19463689, 15983373 and 4 more
- PRL (prolactin): ExTRI2 (2 up, 0 down); PMID 9756906, 10406465
- CXADR (CXADR cell adhesion molecule): ExTRI2 (2 up, 1 down); PMID 12021388, 17950690
- ALAS1 (5'-aminolevulinate synthase 1): ExTRI2 (2 up, 0 down); PMID 37509133
- TAC1 (tachykinin precursor 1): ExTRI2 (3 up, 0 down); PMID 36989655
- GRIA1 (glutamate ionotropic receptor AMPA type subunit 1): ExTRI2; PMID 32006528
- CDKN1A (cyclin dependent kinase inhibitor 1A): TRRUST; PMID 15286705
- EPO (erythropoietin): ExTRI2, TRRUST (2 up, 0 down); PMID 20368990
- PTPN6 (protein tyrosine phosphatase non-receptor type 6): ExTRI2; PMID 32917126
- GSR (glutathione-disulfide reductase): ExTRI2; PMID 26004981
- CCND1 (cyclin D1): ExTRI2 (2 up, 0 down); PMID 22542550, 35418691
- CEBPB (CCAAT enhancer binding protein beta): ExTRI2 (2 up, 0 down); PMID 7207396, 10555723
- CYP2C9 (cytochrome P450 family 2 subfamily C member 9): ExTRI2 (2 up, 0 down); PMID 16882880
- SFTPA1 (surfactant protein A1): ExTRI2 (4 up, 0 down); PMID 27629593, 11713256, 26098214, 26098207, 16581766
- TAT (tyrosine aminotransferase): ExTRI2; PMID 25148457
- BCL2 (BCL2 apoptosis regulator): ExTRI2; PMID 35418691, 34307888
- AKT1 (AKT serine/threonine kinase 1): ExTRI2; PMID 19109434
- CXCR4 (C-X-C motif chemokine receptor 4): ExTRI2; PMID 26287601
- SPP1 (secreted phosphoprotein 1): ExTRI2; PMID 37024063
- APOC3 (apolipoprotein C3): SIGNOR (2 up, 0 down); PMID 16891307
- CXCL8 (C-X-C motif chemokine ligand 8): ExTRI2, GEREDB; PMID 12163591
- TFF2 (trefoil factor 2): ExTRI2; PMID 36989655
- STAT6 (signal transducer and activator of transcription 6): ExTRI2; PMID 11574547
- VIM (vimentin): ExTRI2; PMID 34307888, 30973923
- PC (pyruvate carboxylase): ExTRI2; PMID 21109193
- NR5A2 (nuclear receptor subfamily 5 group A member 2): ExTRI2; PMID 15143151
- SHC1 (SHC adaptor protein 1): ExTRI2; PMID 29077881
- VEGFC (vascular endothelial growth factor C): ExTRI2 (8 up, 0 down); PMID 35695662, 29717026
- MIR152 (microRNA 152): ExTRI2 (3 up, 0 down); PMID 33090636, 38087965
- LTF (lactotransferrin): ExTRI2, GEREDB (2 up, 0 down); PMID 15525592
- CYP17A1 (cytochrome P450 family 17 subfamily A member 1): ExTRI2; PMID 16887917
- COL1A2 (collagen type I alpha 2 chain): ExTRI2; PMID 15234273
- CSF1 (colony stimulating factor 1): ExTRI2, GEREDB (6 up, 0 down); PMID 19109434, 24769444, 26287601
- MYC (MYC proto-oncogene, bHLH transcription factor): ExTRI2 (6 up, 0 down); PMID 26082485, 22108824, 18059336, 15917309
- ERBB2 (erb-b2 receptor tyrosine kinase 2): ExTRI2, GEREDB (3 up, 0 down); PMID 19109434
- RORC (RAR related orphan receptor C): ExTRI2; PMID 28579428
- GLI2 (GLI family zinc finger 2): ExTRI2; PMID 35418691
- NR1D1 (nuclear receptor subfamily 1 group D member 1): ExTRI2; PMID 12114512
- HNF1A (HNF1 homeobox A): GEREDB; PMID 9812974
- CCL5 (C-C motif chemokine ligand 5): ExTRI2; PMID 12603855
- BECN1 (beclin 1): ExTRI2; PMID 10555723
- TGFB3 (transforming growth factor beta 3): ExTRI2; PMID 7207396
- PPARA (peroxisome proliferator activated receptor alpha): ExTRI2 (2 up, 0 down); PMID 9325263, 19577662
- PCNA (proliferating cell nuclear antigen): ExTRI2 (2 up, 0 down); PMID 26082485
- LPIN1 (lipin 1): ExTRI2; PMID 23627357
- TAS2R64P (taste 2 receptor member 64, pseudogene): ExTRI2 (4 up, 0 down); PMID 12403846, 11818499, 16840538
- INHA (inhibin subunit alpha): ExTRI2; PMID 16423880
- PCK2 (phosphoenolpyruvate carboxykinase 2, mitochondrial): SIGNOR (2 up, 0 down); PMID 16891307
- TGFB2 (transforming growth factor beta 2): ExTRI2; PMID 7207396
- ABCA1 (ATP binding cassette subfamily A member 1): ExTRI2, GOA (3 up, 0 down); PMID 15774904, 14764426
- VEGFA (vascular endothelial growth factor A): ExTRI2 (5 up, 1 down); PMID 22542550, 26287601, 30532986
- IL6 (interleukin 6): ExTRI2 (5 up, 0 down); PMID 17495236
- APOA4 (apolipoprotein A4): ExTRI2 (4 up, 0 down); PMID 29263093
- CXCL12 (C-X-C motif chemokine ligand 12): ExTRI2 (7 up, 0 down); PMID 24586072, 26287601, 15917309, 29131020
- ETV4 (ETS variant transcription factor 4): ExTRI2; PMID 30532986
- TWIST1 (twist family bHLH transcription factor 1): ExTRI2, NTNU Curated (7 up, 0 down); PMID 19383905, 26287601, 21876555
- NR3C1 (nuclear receptor subfamily 3 group C member 1): ExTRI2, GEREDB, NTNU Curated (6 up, 1 down); PMID 14551261, 16186500, 9792627, 33881662, 24225022, 19416907, 7207396, 10555723
- CEBPA (CCAAT enhancer binding protein alpha): ExTRI2 (2 up, 0 down); PMID 7207396, 21109193, 10555723
- NR1I3 (nuclear receptor subfamily 1 group I member 3): ExTRI2 (3 up, 0 down); PMID 17950690, 25721668, 29101097
- SLC25A38 (solute carrier family 25 member 38): ExTRI2; PMID 37509133
- SFTPB (surfactant protein B): ExTRI2, GEREDB; PMID 10617585, 11076796
- NR4A1 (nuclear receptor subfamily 4 group A member 1): ExTRI2 (2 up, 0 down); PMID 15155786, 24725081
- LPCAT1 (lysophosphatidylcholine acyltransferase 1): ExTRI2; PMID 27629593
- CRABP2 (cellular retinoic acid binding protein 2): GOA
- CAT (catalase): ExTRI2; PMID 30089865
- THRSP (thyroid hormone responsive): ExTRI2; PMID 11897691
- CYP1A1 (cytochrome P450 family 1 subfamily A member 1): ExTRI2; PMID 12024042, 16882880, 18842620
- IL13RA2 (interleukin 13 receptor subunit alpha 2): ExTRI2; PMID 32558878
- ESR2 (estrogen receptor 2): ExTRI2 (2 up, 0 down); PMID 9058381, 14500565, 16951146
- DLG4 (discs large MAGUK scaffold protein 4): ExTRI2 (2 up, 1 down); PMID 26223010, 32006528
- ESR1 (estrogen receptor 1): ExTRI2 (17 up, 0 down); PMID 33416213, 8816752, 22174377, 10702284, 8799122, 24648347, 23936147, 27254005 and 12 more
- KAT7 (lysine acetyltransferase 7): ExTRI2; PMID 16645042
- NCOA3 (nuclear receptor coactivator 3): ExTRI2; PMID 16339206
- ERAL1 (Era like 12S mitochondrial rRNA chaperone 1): ExTRI2 (2 up, 0 down); PMID 14500565, 11682626
- ATG7 (autophagy related 7): ExTRI2; PMID 10555723
- PLAC1 (placenta associated 1): ExTRI2; PMID 24304549
- ALPP (alkaline phosphatase, placental): ExTRI2 (4 up, 0 down); PMID 10773107
- CYP3A4 (cytochrome P450 family 3 subfamily A member 4): ExTRI2, NTNU Curated (12 up, 0 down); PMID 18299335, 17429319, 22393123, 16455805, 17998298, 29945292, 19077665, 36948264
- ARNT (aryl hydrocarbon receptor nuclear translocator): ExTRI2; PMID 10947077
- KLF4 (KLF transcription factor 4): ExTRI2; PMID 33090636
- CYP2B6 (cytochrome P450 family 2 subfamily B member 6): ExTRI2 (2 up, 0 down); PMID 20516253, 16882880
- ADCY8 (adenylate cyclase 8): ExTRI2; PMID 31485455
- SERPINE1 (serpin family E member 1): ExTRI2, GEREDB, NTNU Curated (6 up, 2 down); PMID 16423881, 15688032
- TRPA1 (transient receptor potential cation channel subfamily A member 1): ExTRI2 (2 up, 0 down); PMID 31668381
- HSD3B1 (hydroxy-delta-5-steroid dehydrogenase, 3 beta- and steroid delta-isomerase 1): ExTRI2; PMID 18511507
- OTC (ornithine transcarbamylase): SIGNOR (2 up, 0 down); PMID 16891307
- SNAI2 (snail family transcriptional repressor 2): ExTRI2; PMID 35418691
- PCK1 (phosphoenolpyruvate carboxykinase 1): ExTRI2 (2 up, 0 down); PMID 12118039
- ALDOB (aldolase, fructose-bisphosphate B): SIGNOR (2 up, 0 down); PMID 16891307
- ARG1 (arginase 1): ExTRI2; PMID 37291976
- CYP1A2 (cytochrome P450 family 1 subfamily A member 2): ExTRI2; PMID 16882880
- NR1H3 (nuclear receptor subfamily 1 group H member 3): ExTRI2; PMID 24265317, 16107141
- IFNGR2 (interferon gamma receptor 2): ExTRI2; PMID 11682626
- XIST (X inactive specific transcript): ExTRI2 (3 up, 0 down); PMID 33090636, 38087965
- IL17A (interleukin 17A): ExTRI2 (3 up, 0 down); PMID 29282318, 28579428
- RARA (retinoic acid receptor alpha): SIGNOR (2 up, 0 down); PMID 16606617
- AHR (aryl hydrocarbon receptor): ExTRI2 (2 up, 0 down); PMID 10947077, 11470802
- PGR (progesterone receptor): ExTRI2 (12 up, 3 down); PMID 21273440, 16135805, 10449719, 17244199, 8799122, 16141356, 21550420, 9874797 and 1 more
- EGFR (epidermal growth factor receptor): ExTRI2; PMID 22542550
- GNRHR (gonadotropin releasing hormone receptor): ExTRI2; PMID 19812390
- ITGA5 (integrin subunit alpha 5): ExTRI2 (6 up, 0 down); PMID 21343398, 26287601
- CYP7A1 (cytochrome P450 family 7 subfamily A member 1): ExTRI2, SIGNOR, GEREDB (4 up, 1 down); PMID 16891307, 15143151, 11136553
- KLF10 (KLF transcription factor 10): ExTRI2, GEREDB (3 up, 0 down); PMID 18483178
- CYP11A1 (cytochrome P450 family 11 subfamily A member 1): ExTRI2 (2 up, 1 down); PMID 19067654, 18511507
- CRH (corticotropin releasing hormone): ExTRI2 (3 up, 1 down); PMID 26976039, 19416907, 27125313
- TP53 (tumor protein p53): ExTRI2, GEREDB (2 up, 0 down); PMID 10551785, 11782467

Repressed targets (15):
- IRS1 (insulin receptor substrate 1): ExTRI2; PMID 22859932
- CDH1 (cadherin 1): ExTRI2; PMID 34307888, 30973923
- MMP9 (matrix metallopeptidase 9): ExTRI2; PMID 22108824, 30532986
- TSHB (thyroid stimulating hormone subunit beta): ExTRI2; PMID 11897691
- PRKD1 (protein kinase D1): ExTRI2; PMID 27255895
- HSD11B1 (hydroxysteroid 11-beta dehydrogenase 1): ExTRI2 (1 up, 1 down); PMID 7207396
- PAWR (pro-apoptotic WT1 regulator): ExTRI2 (0 up, 2 down); PMID 24648347
- CD24 (CD24 molecule): ExTRI2 (0 up, 2 down); PMID 24648347
- PPARG (peroxisome proliferator activated receptor gamma): ExTRI2; PMID 18584035, 19485965
- SLC2A4 (solute carrier family 2 member 4): ExTRI2; PMID 31806561, 25159329
- POMC (proopiomelanocortin): ExTRI2 (3 up, 1 down); PMID 9624833, 30979869, 16339206
- TNF (tumor necrosis factor): ExTRI2; PMID 33070362
- NCOA2 (nuclear receptor coactivator 2): ExTRI2 (1 up, 1 down); PMID 12089347, 16339206
- TH (tyrosine hydroxylase): ExTRI2; PMID 11897715
- IL1B (interleukin 1 beta): ExTRI2; PMID 33070362

Targets with no sign in the literature, given a positive sign by the database's default rules (52):
- ABCG1 (ATP binding cassette subfamily G member 1): ExTRI2; PMID 30351048
- ADAM22 (ADAM metallopeptidase domain 22): ExTRI2; PMID 22072566
- ADIPOQ (adiponectin, C1Q and collagen domain containing): ExTRI2, NTNU Curated; PMID 18584035
- ALPL (alkaline phosphatase, biomineralization associated): ExTRI2; PMID 28286232
- ASCL1 (achaete-scute family bHLH transcription factor 1): ExTRI2; PMID 29367763
- BAX (BCL2 associated X, apoptosis regulator): ExTRI2; PMID 34307888
- BCO1 (beta-carotene oxygenase 1): ExTRI2; PMID 23327966
- BDNF (brain derived neurotrophic factor): ExTRI2; PMID 20018181
- C4A (complement C4A (Chido/Rodgers blood group)): ExTRI2; PMID 11096094
- CASP3 (caspase 3): ExTRI2; PMID 34307888
- CDH2 (cadherin 2): ExTRI2; PMID 34307888
- CEBPD (CCAAT enhancer binding protein delta): ExTRI2; PMID 17471507
- CSN2 (casein beta): ExTRI2; PMID 12954634
- CYCS (cytochrome c, somatic): ExTRI2; PMID 34307888
- CYP24A1 (cytochrome P450 family 24 subfamily A member 1): ExTRI2; PMID 27041117
- CYP27A1 (cytochrome P450 family 27 subfamily A member 1): ExTRI2; PMID 17088262
- DIO1 (iodothyronine deiodinase 1): ExTRI2; PMID 10995750
- E2F7 (E2F transcription factor 7): ExTRI2; PMID 29367763
- ERRFI1 (ERBB receptor feedback inhibitor 1): ExTRI2; PMID 19439667
- ESRRA (estrogen related receptor alpha): ExTRI2; PMID 17157980
- GATA4 (GATA binding protein 4): ExTRI2; PMID 25101666
- GJB2 (gap junction protein beta 2): ExTRI2; PMID 20685850
- GLP1R (glucagon like peptide 1 receptor): ExTRI2; PMID 33611845
- GPER1 (G protein-coupled estrogen receptor 1): ExTRI2; PMID 30714337
- IL4 (interleukin 4): ExTRI2; PMID 19299749
- LHX2 (LIM homeobox 2): ExTRI2; PMID 11897691
- MAPK3 (mitogen-activated protein kinase 3): ExTRI2; PMID 17400812
- MEF2C (myocyte enhancer factor 2C): ExTRI2; PMID 24750843
- NBN (nibrin): ExTRI2; PMID 23291854
- NFIA (nuclear factor I A): ExTRI2; PMID 29367763
- NKX2-5 (NK2 homeobox 5): ExTRI2; PMID 25797917
- NR0B2 (nuclear receptor subfamily 0 group B member 2): IntAct; PMID 25720568
- NR1H2 (nuclear receptor subfamily 1 group H member 2): ExTRI2; PMID 16107141
- NR1I2 (nuclear receptor subfamily 1 group I member 2): ExTRI2; PMID 12909012
- PARD6A (par-6 family cell polarity regulator alpha): ExTRI2; PMID 15677324
- PARD6B (par-6 family cell polarity regulator beta): ExTRI2; PMID 15677324
- PFN1 (profilin 1): ExTRI2; PMID 28816099
- RELN (reelin): ExTRI2; PMID 20018181
- S100B (S100 calcium binding protein B): ExTRI2, GEREDB; PMID 20145129
- SCNN1A (sodium channel epithelial 1 subunit alpha): ExTRI2; PMID 20054001, 26203193
- SELE (selectin E): ExTRI2; PMID 15671023
- SLC2A1 (solute carrier family 2 member 1): ExTRI2; PMID 20685850
- SMAD2 (SMAD family member 2): ExTRI2; PMID 29367763
- SREBF1 (sterol regulatory element binding transcription factor 1): ExTRI2; PMID 17449871, 30359008, 30351048
- TFAP2A (transcription factor AP-2 alpha): ExTRI2; PMID 19485965
- TFF1 (trefoil factor 1): ExTRI2; PMID 24508513, 24705462
- TRIM22 (tripartite motif containing 22): ExTRI2; PMID 23670564
- TRPV6 (transient receptor potential cation channel subfamily V member 6): ExTRI2; PMID 16574738
- UCP1 (uncoupling protein 1): ExTRI2; PMID 19194461
- UCP3 (uncoupling protein 3): ExTRI2; PMID 21035760
- XBP1 (X-box binding protein 1): ExTRI2; PMID 21297881
- ZEB1 (zinc finger E-box binding homeobox 1): ExTRI2; PMID 34307888
